MNXR95518: N-acetyllactosaminide beta-1,3-N-acetylglucosaminyltransferase, Golgi apparatus

Reaction: UDP (MNXM1102128) + Keratan sulfate I biosynthesis, precursor 2 (MNXM11956) = UDP-N-acetyl-alpha-D-glucosamine (MNXM1104529) + Keratan sulfate I biosynthesis, precursor 1 (MNXM11945)
Not balanced or not checked.
Compounds:
- UDP (MNXM1102128; chebi:58223), C9H11N2O12P2, charge -3, SMILES O=C1C=CN([C@@H]2O[C@H](COP(=O)([O-])OP(=O)([O-])[O-])[C@@H](O)[C@H]2O)C(=O)N1
- Keratan sulfate I biosynthesis, precursor 2 (MNXM11956; biggM:ksi_pre2)
- UDP-N-acetyl-alpha-D-glucosamine (MNXM1104529; chebi:57705), C17H25N3O17P2, charge -2, SMILES CC(=O)N[C@H]1[C@@H](OP(=O)([O-])OP(=O)([O-])OC[C@H]2O[C@@H](N3C=CC(=O)NC3=O)[C@H](O)[C@@H]2O)O[C@H](CO)[C@@H](O)[C@@H]1O
- Keratan sulfate I biosynthesis, precursor 1 (MNXM11945; biggM:ksi_pre1)

The same reaction in each source database:
- BiGG AG13T4g (N-acetyllactosaminide beta-1,3-N-acetylglucosaminyltransferase, Golgi apparatus): H+ + Keratan sulfate I biosynthesis, precursor 2 + UDP C9H11N2O12P2 = Keratan sulfate I biosynthesis, precursor 1 + UDP-N-acetyl-D-glucosamine
